Reaction: 8 (7Z,10Z,13Z,16Z)-docosatetraenoyl-CoA (MNXM1104760) [side 1] + 16 FADH2 (MNXM1105762) [side 2] + 3 CoA (MNXM727276) [side 2] + 16 NADPH (MNXM738702) [side 2] = 16 FAD (MNXM1364149) [side 2] + 11 R group 2 Coenzyme A (MNXM162348) [side 1] + 16 NADP(+) (MNXM5) [side 2]
Not balanced or not checked. Transport between compartments.
Compounds:
- (7Z,10Z,13Z,16Z)-docosatetraenoyl-CoA (MNXM1104760; chebi:73856), C43H66N7O17P3S, charge -4, SMILES CCCCC/C=C\C/C=C\C/C=C\C/C=C\CCCCCC(=O)SCCNC(=O)CCNC(=O)[C@H](O)C(C)(C)COP(=O)([O-])OP(=O)([O-])OC[C@H]1O[C@@H](N2C=NC3=C2N=CN=C3N)[C@H](O)[C@@H]1OP(=O)([O-])[O-]
- FADH2 (MNXM1105762; chebi:58307), C27H33N9O15P2, charge -2, SMILES CC1=CC2=C(C=C1C)N(C[C@H](O)[C@H](O)[C@H](O)COP(=O)([O-])OP(=O)([O-])OC[C@H]1O[C@@H](N3C=NC4=C3N=CN=C4N)[C@H](O)[C@@H]1O)C1=C(N2)C(=O)NC(=O)N1
- CoA (MNXM727276; chebi:57287), C21H32N7O16P3S, charge -4, SMILES CC(C)(COP(=O)([O-])OP(=O)([O-])OC[C@H]1O[C@@H](N2C=NC3=C2N=CN=C3N)[C@H](O)[C@@H]1OP(=O)([O-])[O-])[C@@H](O)C(=O)NCCC(=O)NCCS
- NADPH (MNXM738702; chebi:57783), C21H26N7O17P3, charge -4, SMILES NC(=O)C1=CN([C@@H]2O[C@H](COP(=O)([O-])OP(=O)([O-])OC[C@H]3O[C@@H](N4C=NC5=C4N=CN=C5N)[C@H](OP(=O)([O-])[O-])[C@@H]3O)[C@@H](O)[C@H]2O)C=CC1
- FAD (MNXM1364149; chebi:57692), C27H33N9O15P2, charge 0, SMILES CC1=CC2=C(C=C1C)N(C[C@H](O)[C@H](O)[C@H](O)COP(=O)(O)OP(=O)(O)OC[C@H]1O[C@@H](N3C=NC4=C3N=CN=C4N)[C@H](O)[C@@H]1O)C1=NC(=O)NC(=O)C1=N2
- R group 2 Coenzyme A (MNXM162348; biggM:R2coa_cho)
- NADP(+) (MNXM5; chebi:58349), C21H25N7O17P3, charge -3, SMILES NC(=O)C1=CC=C[N+]([C@@H]2O[C@H](COP(=O)([O-])OP(=O)([O-])OC[C@H]3O[C@@H](N4C=NC5=C4N=CN=C5N)[C@H](OP(=O)([O-])[O-])[C@@H]3O)[C@@H](O)[C@H]2O)=C1

The same reaction in each source database:
- BiGG: 2 Flavin adenine dinucleotide oxidized [mitochondrion] + 2 Nicotinamide adenine dinucleotide phosphate [mitochondrion] + 1.375 R group 2 Coenzyme A [cytosol] = 0.375 Coenzyme A [mitochondrion] + 2 Flavin adenine dinucleotide reduced [mitochondrion] + 2 H+ [mitochondrion] + 2 Nicotinamide adenine dinucleotide phosphate - reduced [mitochondrion] + Adrenyl coenzyme A [cytosol]

Names: R group artificial flux

Source identifiers: BiGG ARTFR209_cho
MetaNetX MNXR142636
